Curated chemical-gene interactions, Comparative Toxicogenomics Database
Organism: Mus musculus

The compound results in decreased expression of protein:
- Ccnd1, Cdk4, Esr1, Map2k1, Map2k2, Ncoa3 (PMID 17145897)

The compound results in increased expression of protein:
- Bad, Bax, Krt18, Krt8 (PMID 17145897)

Compound: 4-(1H-imidazol-1-yl)retinoic acid (MeSH C496751)
